MNXR149857: acid phosphatase

Reaction: a nucleoside + phosphate = a nucleoside 5'-phosphate + H2O
Mass and charge balanced.
EC numbers: 3.1.3.2 (acid phosphatase)

The same reaction in each source database:
- MetaCyc RXN-14473: a nucleoside 5'-monophosphate + H2O => a nucleoside + phosphate
